Mannitol
Homo sapiens, Comparative Toxicogenomics Database, MeSH D008353

Mannitol results in increased expression of mRNA:
- PDCD4, TNFAIP3, TPD52 (PMID 21873647)

Mannitol results in increased activity of protein:
- CASP3 (PMID 10567913)
- CASP9 (PMID 12011046)

Mannitol results in decreased expression of mRNA:
- PDCD4, TPD52 (PMID 21873647)

Mannitol results in increased expression of protein:
- NPPA (PMID 2177369)

Interactions in context:
- Mannitol inhibits the reaction [[cupric chloride co-treated with di(2-picolyl)amine-3(bromoacetyl)coumarin] results in increased expression of BAX protein] (PMID 29803612)
- IGF1 inhibits the reaction [Mannitol results in increased activity of CASP3 protein] (PMID 10567913)
- Mannitol inhibits the reaction [[cupric chloride co-treated with di(2-picolyl)amine-3(bromoacetyl)coumarin] results in increased activity of CASP3 protein] (PMID 29803612)
- CLCN3 protein affects the susceptibility to Mannitol deficiency (PMID 22108225)
- Mannitol inhibits the reaction [Glucose results in increased expression of ICAM1 mRNA] (PMID 16285992)
- Mannitol inhibits the reaction [Glucose results in increased expression of ICAM1 protein] (PMID 16285992)
- Mannitol promotes the reaction [potassium chromate(VI) results in increased phosphorylation of MAPK1 protein] (PMID 10910949)
- Mannitol promotes the reaction [potassium chromate(VI) results in increased phosphorylation of MAPK8 protein] (PMID 10910949)
- Mannitol inhibits the reaction [Glucose results in increased expression of PRKCB protein] (PMID 16285992)
- Mannitol inhibits the reaction [Glucose results in increased expression of PRKCB protein alternative form] (PMID 16285992)
- Mannitol inhibits the reaction [Glucose results in increased expression of PRKCD protein] (PMID 16285992)
- benzyloxycarbonyl-valyl-alanyl-aspartic acid inhibits the reaction [Mannitol results in decreased phosphorylation of and results in increased degradation of PTK2 protein] (PMID 12011046)
- Mannitol results in decreased phosphorylation of and results in increased degradation of PTK2 protein (PMID 12011046)
- Mannitol inhibits the reaction [Glucose results in increased expression of SELE mRNA] (PMID 16285992)
- Mannitol inhibits the reaction [Glucose results in increased expression of SELE protein] (PMID 16285992)
- Mannitol inhibits the reaction [[cupric chloride co-treated with di(2-picolyl)amine-3(bromoacetyl)coumarin] results in increased expression of TP53 protein] (PMID 29803612)
- Mannitol inhibits the reaction [Glucose results in increased expression of VCAM1 mRNA] (PMID 16285992)
- Mannitol inhibits the reaction [Glucose results in increased expression of VCAM1 protein] (PMID 16285992)

Effects on cell and tissue processes:
- Mannitol inhibits the reaction [Glucose results in increased activation of protein kinase C activity], in Human Umbilical Vein Endothelial Cells, Cells, Cultured (PMID 16285992)
- Mannitol inhibits the reaction [[cupric chloride co-treated with di(2-picolyl)amine-3(bromoacetyl)coumarin] results in increased apoptotic DNA fragmentation], in Lymphocytes (PMID 29803612)
- benzyloxycarbonyl-valyl-alanyl-aspartic acid inhibits the reaction [Mannitol results in increased apoptotic process], in Neurons, Cell Line, Tumor (PMID 12011046)
- IGF1 protein inhibits the reaction [Mannitol results in increased apoptotic process], in Neurons, Cell Line, Tumor (PMID 10567913, 12011046)
- IGF1R protein inhibits the reaction [Mannitol results in increased apoptotic process], in Neurons, Cell Line, Tumor (PMID 12011046)
- Mannitol inhibits the reaction [[cupric chloride co-treated with di(2-picolyl)amine-3(bromoacetyl)coumarin] results in increased apoptotic process], in Lymphocytes (PMID 29803612)
- Mannitol results in increased apoptotic process, in Neurons, Cell Line, Tumor (PMID 10567913, 12011046)
- Mannitol results in increased apoptotic process, in Jurkat Cells (PMID 17261083)
- Mannitol inhibits the reaction [[cupric chloride co-treated with di(2-picolyl)amine-3(bromoacetyl)coumarin] results in decreased cell population proliferation], in MCF-7 Cells (PMID 29803612)
- Mannitol inhibits the reaction [[cupric chloride co-treated with di(2-picolyl)amine-3(bromoacetyl)coumarin] results in decreased cell population proliferation], in HCT116 Cells (PMID 29803612)
- Mannitol inhibits the reaction [[cupric chloride co-treated with di(2-picolyl)amine-3(bromoacetyl)coumarin] results in decreased cell population proliferation], in Lymphocytes (PMID 29803612)
- [aristolochic acid I affects cellular metabolic process] which results in increased abundance of Mannitol, in Kidney, Cell Line (PMID 33212167)
- Mannitol inhibits the reaction [[cupric chloride co-treated with di(2-picolyl)amine-3(bromoacetyl)coumarin] results in increased cellular response to DNA damage stimulus], in Lymphocytes (PMID 29803612)
- 5-nitro-2-(3-phenylpropylamino)benzoic acid inhibits the reaction [[Mannitol deficiency results in increased chloride transmembrane transport] which results in increased cell volume homeostasis], in Nasopharynx, Cell Line, Tumor (PMID 22108225)
- 5-nitro-2-(3-phenylpropylamino)benzoic acid inhibits the reaction [[Mannitol deficiency results in increased chloride transmembrane transport] which results in increased cell volume homeostasis], in Nasopharynx, Epithelium, Cell Line, Transformed (PMID 22108225)
- 5-nitro-2-(3-phenylpropylamino)benzoic acid inhibits the reaction [[[Mannitol deficiency results in increased positive regulation of cell volume] which results in increased chloride transmembrane transport] which results in increased cell volume homeostasis], in Nasopharynx, Cell Line, Tumor (PMID 22108225)
- 5-nitro-2-(3-phenylpropylamino)benzoic acid inhibits the reaction [[[Mannitol deficiency results in increased positive regulation of cell volume] which results in increased chloride transmembrane transport] which results in increased cell volume homeostasis], in Nasopharynx, Epithelium, Cell Line, Transformed (PMID 22108225)
- CLCN3 protein promotes the reaction [[Mannitol deficiency results in increased chloride transmembrane transport] which results in increased cell volume homeostasis], in Nasopharynx, Cell Line, Tumor (PMID 22108225)
- CLCN3 protein promotes the reaction [[Mannitol deficiency results in increased chloride transmembrane transport] which results in increased cell volume homeostasis], in Nasopharynx, Epithelium, Cell Line, Transformed (PMID 22108225)
- [Mannitol deficiency results in increased chloride transmembrane transport] which results in increased cell volume homeostasis, in Nasopharynx, Cell Line, Tumor (PMID 22108225)
- [Mannitol deficiency results in increased chloride transmembrane transport] which results in increased cell volume homeostasis, in Nasopharynx, Epithelium, Cell Line, Transformed (PMID 22108225)
- [[Mannitol deficiency results in increased positive regulation of cell volume] which results in increased chloride transmembrane transport] which results in increased cell volume homeostasis, in Nasopharynx, Cell Line, Tumor (PMID 22108225)
- [[Mannitol deficiency results in increased positive regulation of cell volume] which results in increased chloride transmembrane transport] which results in increased cell volume homeostasis, in Nasopharynx, Epithelium, Cell Line, Transformed (PMID 22108225)
- Tamoxifen inhibits the reaction [[Mannitol deficiency results in increased chloride transmembrane transport] which results in increased cell volume homeostasis], in Nasopharynx, Cell Line, Tumor (PMID 22108225)
- Tamoxifen inhibits the reaction [[Mannitol deficiency results in increased chloride transmembrane transport] which results in increased cell volume homeostasis], in Nasopharynx, Epithelium, Cell Line, Transformed (PMID 22108225)
- Tamoxifen inhibits the reaction [[[Mannitol deficiency results in increased positive regulation of cell volume] which results in increased chloride transmembrane transport] which results in increased cell volume homeostasis], in Nasopharynx, Cell Line, Tumor (PMID 22108225)
- Tamoxifen inhibits the reaction [[[Mannitol deficiency results in increased positive regulation of cell volume] which results in increased chloride transmembrane transport] which results in increased cell volume homeostasis], in Nasopharynx, Epithelium, Cell Line, Transformed (PMID 22108225)
- 5-nitro-2-(3-phenylpropylamino)benzoic acid inhibits the reaction [Mannitol deficiency results in increased chloride transmembrane transport], in Nasopharynx, Cell Line, Tumor (PMID 22108225)
- 5-nitro-2-(3-phenylpropylamino)benzoic acid inhibits the reaction [Mannitol deficiency results in increased chloride transmembrane transport], in Nasopharynx, Epithelium, Cell Line, Transformed (PMID 22108225)
- 5-nitro-2-(3-phenylpropylamino)benzoic acid inhibits the reaction [[Mannitol deficiency results in increased positive regulation of cell volume] which results in increased chloride transmembrane transport], in Nasopharynx, Cell Line, Tumor (PMID 22108225)
- 5-nitro-2-(3-phenylpropylamino)benzoic acid inhibits the reaction [[Mannitol deficiency results in increased positive regulation of cell volume] which results in increased chloride transmembrane transport], in Nasopharynx, Epithelium, Cell Line, Transformed (PMID 22108225)
- 5-nitro-2-(3-phenylpropylamino)benzoic acid promotes the reaction [Mannitol results in decreased chloride transmembrane transport], in Nasopharynx, Cell Line, Tumor (PMID 21792908)
- CLCN3 protein promotes the reaction [Mannitol deficiency results in increased chloride transmembrane transport], in Nasopharynx, Cell Line, Tumor (PMID 22108225)
- CLCN3 protein promotes the reaction [Mannitol deficiency results in increased chloride transmembrane transport], in Nasopharynx, Epithelium, Cell Line, Transformed (PMID 22108225)
- Mannitol deficiency results in increased chloride transmembrane transport, in Nasopharynx, Cell Line, Tumor (PMID 22108225)
- Mannitol deficiency results in increased chloride transmembrane transport, in Nasopharynx, Epithelium, Cell Line, Transformed (PMID 22108225)
- [Mannitol deficiency results in increased positive regulation of cell volume] which results in increased chloride transmembrane transport, in Nasopharynx, Cell Line, Tumor (PMID 22108225)
- [Mannitol deficiency results in increased positive regulation of cell volume] which results in increased chloride transmembrane transport, in Nasopharynx, Epithelium, Cell Line, Transformed (PMID 22108225)
- Mannitol inhibits the reaction [Adenosine Triphosphate results in increased chloride transmembrane transport], in Nasopharynx, Cell Line, Tumor (PMID 21792908)
- Mannitol results in decreased chloride transmembrane transport, in Nasopharynx, Cell Line, Tumor (PMID 21792908)
- Tamoxifen inhibits the reaction [Mannitol deficiency results in increased chloride transmembrane transport], in Nasopharynx, Cell Line, Tumor (PMID 22108225)
- Tamoxifen inhibits the reaction [Mannitol deficiency results in increased chloride transmembrane transport], in Nasopharynx, Epithelium, Cell Line, Transformed (PMID 22108225)
- Tamoxifen inhibits the reaction [[Mannitol deficiency results in increased positive regulation of cell volume] which results in increased chloride transmembrane transport], in Nasopharynx, Cell Line, Tumor (PMID 22108225)
- Tamoxifen inhibits the reaction [[Mannitol deficiency results in increased positive regulation of cell volume] which results in increased chloride transmembrane transport], in Nasopharynx, Epithelium, Cell Line, Transformed (PMID 22108225)
- Mannitol inhibits the reaction [Glucose results in increased DNA modification], in Human Umbilical Vein Endothelial Cells, Cells, Cultured (PMID 16285992)
- [Mannitol inhibits the reaction [Glucose results in increased DNA modification]] which results in increased abundance of 8-Hydroxy-2'-Deoxyguanosine, in Human Umbilical Vein Endothelial Cells, Cells, Cultured (PMID 16285992)
- [2-amino-3-(3-hydrox-5(2-methyl-2H-tetrazol-5-yl)isoxazol-4-yl)propionic acid affects establishment of endothelial barrier] which results in increased transport of Mannitol, in Brain, Microvessels, Endothelial Cells, Cells, Cultured (PMID 30605748)
- [Glyphosate affects establishment of endothelial barrier] which results in increased transport of Mannitol, in Brain, Microvessels, Endothelial Cells, Cells, Cultured (PMID 30605748)
- Mannitol inhibits the reaction [[cupric chloride co-treated with di(2-picolyl)amine-3(bromoacetyl)coumarin] results in increased lipid catabolic process], in Lymphocytes (PMID 29803612)
- Mannitol results in increased negative regulation of cell volume, in Nasopharynx, Cell Line, Tumor (PMID 21792908)
- Mannitol results in increased negative regulation of mitotic cell cycle, in Hep G2 Cells (PMID 26198647)
- Mannitol inhibits the reaction [[cupric chloride co-treated with di(2-picolyl)amine-3(bromoacetyl)coumarin] affects plasma membrane organization], in Lymphocytes (PMID 29803612)
- 5-nitro-2-(3-phenylpropylamino)benzoic acid inhibits the reaction [Mannitol deficiency results in increased positive regulation of cell volume], in Nasopharynx, Cell Line, Tumor (PMID 22108225)
- 5-nitro-2-(3-phenylpropylamino)benzoic acid inhibits the reaction [Mannitol deficiency results in increased positive regulation of cell volume], in Nasopharynx, Epithelium, Cell Line, Transformed (PMID 22108225)
- Mannitol deficiency results in increased positive regulation of cell volume, in Nasopharynx, Cell Line, Tumor (PMID 22108225)
- Mannitol deficiency results in increased positive regulation of cell volume, in Nasopharynx, Epithelium, Cell Line, Transformed (PMID 22108225)
- Mannitol inhibits the reaction [Adenosine Triphosphate results in increased positive regulation of cell volume], in Nasopharynx, Cell Line, Tumor (PMID 21792908)
- Tamoxifen inhibits the reaction [Mannitol deficiency results in increased positive regulation of cell volume], in Nasopharynx, Cell Line, Tumor (PMID 22108225)
- Tamoxifen inhibits the reaction [Mannitol deficiency results in increased positive regulation of cell volume], in Nasopharynx, Epithelium, Cell Line, Transformed (PMID 22108225)
- Mannitol results in increased positive regulation of urine volume, in Kidney (PMID 3919450, 466019, 7923825)
- Mannitol inhibits the reaction [[cupric chloride co-treated with di(2-picolyl)amine-3(bromoacetyl)coumarin] results in increased protein oxidation], in Lymphocytes (PMID 29803612)
- Mannitol results in decreased regulation of blood pressure, in Cardiovascular System (PMID 3079823)
- Mannitol results in increased regulation of blood pressure, in Lung, Capillaries (PMID 1908339)
- Mannitol results in increased regulation of blood pressure, in Venae Cavae (PMID 1908339)
- Mannitol results in increased regulation of heart rate, in Heart (PMID 1908339)
- IGF1 protein inhibits the reaction [Mannitol results in decreased regulation of mitochondrial membrane potential], in Neurons, Cell Line, Tumor (PMID 10567913)
- Mannitol inhibits the reaction [[cupric chloride co-treated with di(2-picolyl)amine-3(bromoacetyl)coumarin] affects regulation of mitochondrial membrane potential], in Lymphocytes (PMID 29803612)
- Mannitol results in decreased regulation of mitochondrial membrane potential, in Neurons, Cell Line, Tumor (PMID 10567913)
- Mannitol results in increased renal sodium excretion, in Urine (PMID 466019)
- Mannitol affects renal water transport, in Kidney Tubules, Proximal, Cell Line (PMID 24907557)
- Mannitol inhibits the reaction [CLDN2 mutant form results in decreased renal water transport], in Kidney Tubules, Proximal, Cell Line (PMID 24907557)
- Mannitol inhibits the reaction [Sevoflurane results in increased response to oxidative stress], in Neutrophils (PMID 16678324)
- Mannitol results in decreased response to oxidative stress, in Epidermis, Cell Line, Tumor (PMID 15095415)
